A mathematical model


Species
- 115: symbol P0; initial 0; CHEBI:17659
- 87: symbol P1; initial 0; KEGG C00333
- 85: symbol P2; initial 0; KEGG C00167
- 78: symbol P3; initial 0; CHEBI:17464
- 88: symbol P4; initial 0; PubChem 23724459
- 82: symbol P5; initial 0; CHEBI:18066
- 50: symbol P6; initial 0; CHEBI:29042
- 77: symbol P7; initial 0; PubChem 18068
- 76: symbol P8; initial 0; CHEBI:17973
- 73: symbol P9; initial 0; CHEBI:4139
- 51: symbol P10; initial 0; CHEBI:15903
- 72: symbol P11; initial 0; PubChem 439451
- 74: symbol P12; initial 0; CHEBI:17268
- 84: symbol P13; initial 0; KEGG C00689
- 71: symbol P14; initial 0; CHEBI:17164
- 70: symbol P15; initial 0; CHEBI:16634
- 83: symbol P17; initial 0; CHEBI:16551
- 66: symbol P16; initial 0; CHEBI:17992
- 56: symbol P19; initial 0; CHEBI:17665
- 69: symbol P18; initial 0; KEGG C04006
- 49: symbol P21; initial 0; CHEBI:17719
- 68: symbol P20; initial 0; CHEBI:16108
- 44: symbol P23; initial 0; PubChem 440641
- 62: symbol P22; initial 0; CHEBI:17924
- 89: symbol P25; initial 0; KEGG C01923
- 57: symbol P24; initial 0; CHEBI:17925
- 81: symbol P27; initial 0; KEGG C00317
- 58: symbol P26; initial 0; KEGG C00498
- 61: symbol P29; initial 0; CHEBI:17306
- 86: symbol P28; initial 0; KEGG C00718
- 43: symbol P31; initial 0; KEGG C05378
- 59: symbol P30; initial 0; KEGG C00369
- 65: symbol P34; initial 0; CHEBI:15721
- 42: symbol P35; initial 0; CHEBI:17138
- 45: symbol P32; initial 0; CHEBI:16332
- 32: symbol P33; initial 0; CHEBI:48153
- 53: symbol P38; initial 0; KEGG C00345
- 52: symbol P39; initial 0; CHEBI:17363
- 67: symbol P36; initial 0; CHEBI:17969
- 54: symbol P37; initial 0; KEGG C01236
- 39: symbol P42; initial 0; KEGG C00631
- 46: symbol P43; initial 0; CHEBI:78679
- 41: symbol P40; initial 0; CHEBI:89363
- 40: symbol P41; initial 0; KEGG C00197
- 35: symbol P46; initial 0; CHEBI:29805
- 13: symbol P47; initial 0; CHEBI:36655
- 60: symbol P44; initial 0; CHEBI:16710
- 64: symbol P45; initial 0; KEGG C00988
- 33: symbol P51; initial 0; CHEBI:28300
- 14: symbol P49; initial 0; CHEBI:16659
- 15: symbol P48; initial 0; CHEBI:17180
- 117: symbol P55; initial 0; CHEBI:32814
- 23: symbol P54; initial 0; CHEBI:17053
- 2: symbol P53; initial 0; KEGG C00025
- 116: symbol P52; initial 0; CHEBI:17672
- 120: symbol P59; initial 0; PubChem 160617
- 121: symbol P58; initial 0; CHEBI:68689
- 119: symbol P57; initial 0; CHEBI:30839
- 118: symbol P56; initial 0; CHEBI:30867
- 122: symbol P63; initial 0; CHEBI:17677
- 63: symbol P62; initial 0; CHEBI:15824
- 129: symbol P61; initial 0; CHEBI:15713
- 80: symbol P60; initial 0; CHEBI:27232
- 24: symbol P68; initial 0; CHEBI:17568
- 124: symbol P69; initial 0; CHEBI:15901
- 125: symbol P70; initial 0; CHEBI:11892
- 21: symbol P71; initial 0; CHEBI:16977
- 128: symbol P64; initial 0; CHEBI:17239
- 123: symbol P65; initial 0; CHEBI:17361
- 126: symbol P66; initial 0; CHEBI:16704
- 127: symbol P67; initial 0; CHEBI:17562
- 93: symbol P76; initial 0; CHEBI:57287
- 4: symbol P77; initial 0; CHEBI:26806
- 5: symbol P78; initial 0; CHEBI:15380
- 6: symbol P79; initial 0; CHEBI:29806
- 79: symbol P72; initial 0; CHEBI:57706
- 20: symbol P73; initial 0; CHEBI:15361
- 3: symbol P74; initial 0; CHEBI:16865
- 9: symbol P75; initial 0; KEGG C00026
- 34: symbol P85; initial 0; CHEBI:18021
- 10: symbol P84; initial 0; CHEBI:30887
- 16: symbol P87; initial 0; CHEBI:17822
- 18: symbol P86; initial 0; CHEBI:15428
- 12: symbol P81; initial 0; CHEBI:30744
- 8: symbol P80; initial 0; CHEBI:25115
- 92: symbol P83; initial 0; CHEBI:15351
- 11: symbol P82; initial 0; CHEBI:30769
- 94: symbol P93; initial 0; CHEBI:18211
- 26: symbol P92; initial 0; CHEBI:22653
- 1: symbol P95; initial 0; CHEBI:18257
- 27: symbol P94; initial 0; PubChem 46878376
- 91: symbol P89; initial 0; CHEBI:22194
- 38: symbol P88; initial 0; CHEBI:30089
- 114: symbol P91; initial 0; CHEBI:15343
- 113: symbol P90; initial 0; CHEBI:15356
- 101: symbol P102; initial 0; CHEBI:26490
- 102: symbol P103; initial 0; CHEBI:36208
- 37: symbol P100; initial 0; CHEBI:32364
- 95: symbol P101; initial 0; CHEBI:16630
- 29: symbol P98; initial 0; CHEBI:16134
- 36: symbol P99; initial 0; CHEBI:58394
- 28: symbol P96; initial 0; CHEBI:29016
- 25: symbol P97; initial 0; CHEBI:16199
- 107: symbol P110; initial 0; CHEBI:18186
- 109: symbol P111; initial 0; CHEBI:28044
- 98: symbol P108; initial 0; CHEBI:17530
- 106: symbol P109; initial 0; CHEBI:36242
- 103: symbol P106; initial 0; CHEBI:17333
- 105: symbol P107; initial 0; KEGG C00254
- 96: symbol P104; initial 0; CHEBI:17052
- 97: symbol P105; initial 0; CHEBI:57701
- 7: symbol P119; initial 0; CHEBI:14261
- 108: symbol P118; initial 0; CHEBI:15518
- 90: symbol P117; initial 0; PubChem 25243950
- 111: symbol P116; initial 0; CHEBI:57754
- 100: symbol P115; initial 0; CHEBI:57768
- 104: symbol P114; initial 0; KEGG C12208
- 47: symbol P113; initial 0; CHEBI:15499
- 112: symbol P112; initial 0; CHEBI:36090
- 75: symbol P127; initial 0; KEGG C05796
- 110: symbol P126; initial 0; CHEBI:15669
- 55: symbol P125; initial 0; CHEBI:77131
- 48: symbol P124; initial 0; CHEBI:28813
- 31: symbol P123; initial 0; PubChem 5282095
- 30a: symbol P122; initial 0; CHEBI:64475
- 19: symbol P121; initial 0; CHEBI:17745
- 17: symbol P120; initial 0; CHEBI:16547
- 132: symbol P440; initial 0; PubChem 440202
- 133: symbol P445; initial 0; PubChem 5282094
- 134: symbol P446; initial 0; CHEBI:27949
- 30b: symbol P432; initial 0; CHEBI:64476
- 130: symbol P437; initial 0; CHEBI:53071
- 131: symbol P439; initial 0; PubChem 15592253
- 99: symbol P424; initial 0; CHEBI:16169

Reactions
1. E26_f: 131 => 129 + 132
   KEGG R02634
2. E143_f: 130 => 78
   KEGG R02933
3. E23: 85 => 88
   KEGG R01384
4. E19: 82 => 85
5. E24_f: 82 + 76 => 50 + 77
6. E24_b: 50 + 77 => 82 + 76
7. E20_f: 82 => 77
8. E20_b: 77 => 82
9. E17_77: 115 + 76 => 77
10. E30: 82 + 56 => 115 + 84
11. OUT_78 (consumption): 78 => (nothing)
12. E25: 73 => 78
   EC 1.1.1.316
13. E27: 77 + 74 => 115 + 72
14. OUT_82 (consumption): 82 => (nothing)
15. E28: 72 + 66 => 70 + 74
   KEGG R06071
16. E29: 72 + 70 => 71 + 74
   KEGG R06042
17. E31: 84 => 83
18. E45_73: 71 => 70 + 73
   KEGG R03634
19. E37: 66 => 63 + 51
   KEGG R00801
20. E32: 83 => 57 + 51
21. OUT_66 (consumption): 66 => (nothing)
22. E45_66: 70 => 66 + 73
   KEGG R06071
23. E33: 69 => 74
24. OUT_51 (consumption): 51 => (nothing)
25. E34_b: 69 => 56
26. E34_f: 56 => 69
27. OUT_88 (consumption): 88 => (nothing)
28. OUT_71 (consumption): 71 => (nothing)
29. E149: 62 => 63
30. IN_63 (production): (nothing) => 63
31. E12: 63 => 44
32. E39: 49 => 62
   KEGG R00834
33. spo_b: 49 => 56
   EC 5.1.3.15
34. E8_f: 49 => 44
35. E10_49: 51 => 49
   KEGG R00299
36. spo_f: 56 => 49
   EC 5.1.3.15
37. E9_f: 56 => 50
38. E9_b: 50 => 56
39. E8_b: 44 => 49
40. E10_56: 57 => 56
   KEGG R01786
41. R6_f: 50 => 89
42. E46: 50 => 58
43. OUT_50 (consumption): 50 => (nothing)
44. R6_b: 89 => 50
45. R5_1: 58 => 86
46. R5_2: 58 => 81
47. R4_b: 61 => 57 + 89
48. R4_f: 89 + 57 => 61
49. E16: 44 => 43
   KEGG R00756
50. R2: 59 => 2 57
51. R3: 81 + 86 => 59
52. R1: 59 => 61
   UniProt Q6ZY51 GWD3
53. E54_f: 65 + 42 => 44 + 32
54. E1_44_b: 45 + 32 => 42 + 44
55. E1_44_f: 44 + 42 => 45 + 32
56. E15: 43 => 44
57. E13_f: 68 => 42
58. E14_b: 68 + 42 => 43
59. E14_f: 43 => 42 + 68
60. E54_b: 44 + 32 => 42 + 65
61. E7: 67 => 65
   KEGG R01845
62. E11_f: 67 => 32 + 68
   EC 4.1.2.-
63. E11_b: 68 + 32 => 67
   EC 4.1.2.-
64. E13_b: 42 => 68
65. E4: 53 => 52
   KEGG R01528
66. E91_f: 42 => 41
67. E91_b: 41 => 42
68. E90_f: 41 => 40
69. E148_f: 45 => 52
70. E148_b: 52 => 45
71. E6_f: 49 => 54
72. E5: 54 => 53
   KEGG R02035
73. E3_b: 52 => 46
74. E1_46_f: 65 + 42 => 45 + 46
75. E1_46_b: 45 + 46 => 42 + 65
76. E130: 52 => 60
77. E90_b: 40 => 41
78. E89_f: 40 => 39
79. E89_b: 39 => 40
80. E3_f: 46 => 52
81. E122: 15 => 14
82. E21: 15 => 35
   KEGG R01393
83. E38: 33 => 116 + 2
84. E123: 14 => 40
85. E129_2: 60 => 40 + 64
   KEGG R03140
86. E129_1: 3 60 => 6 40
87. E126: 35 => 13
88. E128: 64 => 35
89. E127: 46 => 121
   KEGG R01049
90. E61_119: 121 + 119 => 120
91. E61_80: 120 => 80
92. E35: 121 + 24 => 80
   KEGG R00966
93. E42: 23 + 116 => 117
   KEGG R01397
94. E44: 118 => 119
95. E43: 117 => 118
   KEGG R01993
96. E139_u_ttod (consumption): 129 => 115
97. OUT_129_rna (consumption): 129 => (nothing)
98. E139_u_dtom (consumption): 115 => 80
99. E144_u: 115 => 129
100. E17_82: 50 + 129 => 82
101. E62_u (phosphorylation): 80 => 115
102. E18_b: 82 + 63 => 115 + 66
103. E18_f: 115 + 66 => 63 + 82
104. E35_u: 126 => 80
   KEGG R00966
105. E120_u: 80 => 126
   KEGG AT1G72880
106. E139_c_dtom: 128 => 123
107. E146: 33 + 129 => 122 + 2
108. E139_c_ttod (consumption): 122 => 128
   EC 3.6.1.15
109. E62_c: 123 => 128
110. E145_u (consumption): 129 => 80
111. E144_c: 128 => 122
112. E145_c: 122 => 123
113. E120_c: 123 => 127
   KEGG AT1G72880
114. E138: 125 => 29
115. E137: 124 => 125
116. E132: 24 => 124
   KEGG AT3G17810
117. E131: 126 => 46 + 24
   KEGG AT2G36310
118. E147: 127 => 29 + 126
119. E35_c: 127 => 123
120. E105: 2 => 3
121. E106_b: 2 => 29 + 9
122. E106_f: 9 + 29 => 2
123. E107: 33 + 9 => 2 2
124. E108: 33 + 9 => 2 2
125. E109: 2 + 29 => 33
126. E104_b: 21 + 79 => 20 + 3
127. E104_f: 20 + 3 => 79 + 21
128. E94_b: 12 => 8
129. E94_f: 8 => 12
130. E99: 11 => 10
131. E98: 12 + 92 => 93 + 11
132. E93: 12 => 34
133. E100: 10 => 9
134. E111: 34 => 20
135. E92: 34 => 12
136. E102_f: 5 => 4 + 93
137. E103: 79 => 4
138. E101: 93 + 9 => 5
139. E102_b: 93 + 4 => 5
140. E97_b: 6 => 4
141. E97_f: 4 => 6
142. E96_b: 8 => 6
143. E96_f: 6 => 8
144. E113: 13 + 2 => 18 + 9
145. IN_18 (production): (nothing) => 18
146. E119: 2 18 => 16 + 29
147. E118: 16 + 29 => 2 18
148. E117: 16 + 92 => 93 + 91
149. E116: 91 => 113 + 38
150. E115: 114 => 38
151. E112: 20 => 114
152. E110: 20 => 34
   KEGG R00206
153. E63_f: 34 => 39
154. E63_b: 39 => 34
155. E113_f: 21 + 9 => 20 + 2
   KEGG R00258
156. E113_b: 2 + 20 => 9 + 21
   KEGG R00258
157. E125: 10 => 4 + 13
158. E121: 13 + 16 => 18 + 15
159. E40: 116 + 1 => 94
   EC 2.1.3.3
160. E134: 23 + 94 => 27
161. OUT_94 (consumption): 94 => (nothing)
162. IN_94 (production): (nothing) => 94
163. E136: 25 => 2 29
164. E133_b: 6 + 28 => 27
165. E133_f: 27 => 6 + 28
166. E135: 28 => 1 + 25
   KEGG R00551
167. E2_f: 2 + 12 => 9 + 23
168. OUT_113 (consumption): 113 => (nothing)
169. E114: 93 + 38 => 92
   KEGG R00235
170. IN_29 (production): (nothing) => 29
171. E141: 26 => 23 + 29
172. E140: 33 + 23 => 26 + 2
173. E2_b: 23 + 9 => 12 + 2
174. E66_101_b: 102 => 101
175. E67: 102 => 96
   KEGG ath:AT2G21940
176. E67_95_b: 102 => 95
177. E66_101_f: 101 => 102
178. E70: 103 => 105
179. E71_f: 2 + 105 => 9 + 98
180. E68: 34 + 96 => 97
181. E69: 97 => 103
182. E64: 32 + 34 => 36
183. E66_95_f: 37 => 95
184. OUT_122_rna (consumption): 122 => (nothing)
185. E65: 36 => 37
186. E67_101_b: 101 => 37
   KEGG R01872
187. E67_95_f: 95 => 102
188. E66_95_b: 95 => 37
189. E67_101_f: 37 => 101
   KEGG R01872
190. E83: 108 => 7
191. E81_90: 93 + 90 => 108 + 0 102
192. E85: 17 => 19
193. E84: 7 => 17 + 93
194. E82_111: 104 => 111
195. E81_100: 0 102 + 47 => 93 + 100
196. E81_111: 93 + 111 => 108 + 101
197. E82_90: 100 => 90
198. E75_f: 9 + 107 => 2 + 106
   KEGG R00734
199. E81_104: 101 + 47 => 93 + 104
200. E80: 93 + 112 => 47
201. E72_106: 105 => 106
202. OUT_105 (consumption): 105 => (nothing)
203. E73: 98 => 109
204. E72_107: 98 => 107
205. IN_93 (production): (nothing) => 93
206. IN_92 (production): (nothing) => 92
207. IN_73 (production): (nothing) => 73
208. E22: 73 => 76
209. E77: 109 => 29 + 110
210. E78: 109 => 110 + 29
211. OUT_93 (consumption): 93 => (nothing)
212. OUT_92 (consumption): 92 => (nothing)
213. E95: 134 => 55
214. E88_48: 48 => 30b
   KEGG R03919
215. E79: 110 => 112
216. E88_19: 19 => 30a
   KEGG R02596
217. OUT_30a (consumption): 30a => (nothing)
218. E86_31: 19 => 31
219. E87_48: 31 => 48
   KEGG R06577
220. OUT_107 (consumption): 107 => (nothing)
221. E36_f: 73 + 51 => 75
222. E36_b: 75 => 73 + 51
223. OUT_62 (consumption): 62 => (nothing)
224. OUT_29 (consumption): 29 => (nothing)
225. OUT_74 (consumption): 74 => (nothing)
226. E151: 132 => 87
   KEGG R01980
227. E26_b: 129 + 132 => 131
   KEGG R02634
228. E143_b: 78 => 130
   KEGG R02933
229. E87_134: 133 => 134
   KEGG ath:AT1G72680
230. OUT_30b (consumption): 30b => (nothing)
231. E152: 87 => 130
   KEGG R07676
232. E150: 85 => 131
233. OUT_99 (consumption): 99 => (nothing)
234. E6_b: 54 => 49
235. E75_b: 2 + 106 => 107 + 9
   KEGG R00734
236. E71_b: 9 + 98 => 2 + 105
237. E74: 106 => 99
238. E155: 13 + 92 => 8 + 93
239. E154: 93 + 20 => 92
   KEGG R002096
240. OUT_55_sinapate-esther-synthesis (consumption): 55 => (nothing)
241. E153: 134 => 48
242. E86_133: 17 => 133

This is Koch2017 - Petri Net Model of Core Metabolism in Arabidopsis thaliana (BioModels MODEL1801090001).

Publication: PMID 28713420